Chronic NMDAR antagonism in development leading to neurodegeneration and memory loss in aging
Homo sapiens pathway, WikiPathways WP5650
Classified as: brain disease pathway; astrocyte; microglial cell

Molecular Adverse Outcome Pathway for AOP 12, "Chronic binding of antagonist to N-methyl-D-aspartate receptors (NMDARs) during brain development leads to neurodegeneration with impairment in learning and memory in aging". Key Event nodes and the relationships between them are from AOP-Wiki RDF 97191db (2026-08-01); the green pathway nodes are the molecular pathways mapped to each Key Event and approved in the molAOP Builder (snapshot 2026-08-13).

How the pathway is wired:
- KE201: Binding of antagonist, NMDA receptors -> KE195: Inhibition, NMDARs
- KE195: Inhibition, NMDARs -> KE52: Decreased, Calcium influx
- KE52: Decreased, Calcium influx is linked to [Calcium regulation in cardiac cells]
- KE52: Decreased, Calcium influx -> KE381: Reduced levels of BDNF
- KE381: Reduced levels of BDNF is linked to [Brain-derived neurotrophic factor (BDNF) signaling]
- KE381: Reduced levels of BDNF -> KE55: Increase, Cell injury/death
- KE55: Increase, Cell injury/death is linked to [Apoptosis modulation and signaling]
- KE55: Increase, Cell injury/death is linked to [Nanomaterial induced apoptosis]
- KE55: Increase, Cell injury/death is linked to [Apoptosis]
- KE55: Increase, Cell injury/death -> KE188: Neuroinflammation
- KE188: Neuroinflammation is linked to [Neuroinflammation]
- KE188: Neuroinflammation is linked to [Neuroinflammation and glutamatergic signaling]
- KE188: Neuroinflammation is linked to [Post-COVID neuroinflammation]
- KE188: Neuroinflammation -> KE352: N/A, Neurodegeneration
- KE352: N/A, Neurodegeneration -> KE188: Neuroinflammation
- KE352: N/A, Neurodegeneration is linked to [Involvement of δ-secretase in neurodegenerative diseases]
- KE352: N/A, Neurodegeneration -> KE341: Impairment, Learning and memory

Linked pathways: Neuroinflammation and glutamatergic signaling; Apoptosis modulation and signaling; Nanomaterial induced apoptosis; Involvement of δ-secretase in neurodegenerative diseases; Neuroinflammation; Apoptosis; Brain-derived neurotrophic factor (BDNF) signaling; Post-COVID neuroinflammation; Calcium regulation in cardiac cells
Notes on components:
- [Neuroinflammation and glutamatergic signaling]: molAOP Builder mapping: medium confidence, other connection; assessment relationship=bidirectional, basis=likely, specificity=includes, coverage=minor; approved 2026-08-11T11:44:36.620106
- [Apoptosis modulation and signaling]: molAOP Builder mapping: high confidence, responsive connection; assessment relationship=responsive, basis=known, specificity=includes, coverage=keysteps; approved 2026-07-29T16:51:24.932844
- [Nanomaterial induced apoptosis]: molAOP Builder mapping: high confidence, other connection; assessment relationship=None, basis=None, specificity=None, coverage=None; approved 2026-01-13T13:14:59
- [Involvement of δ-secretase in neurodegenerative diseases]: molAOP Builder mapping: medium confidence, other connection; assessment relationship=bidirectional, basis=known, specificity=includes, coverage=minor; approved 2026-08-11T12:42:38.002069
- [Neuroinflammation]: molAOP Builder mapping: high confidence, other connection; assessment relationship=None, basis=None, specificity=None, coverage=None; approved 2026-02-12T10:40:08
- [Apoptosis]: molAOP Builder mapping: high confidence, causative connection; assessment relationship=None, basis=None, specificity=None, coverage=None; approved 2026-03-04T15:40:06.892136
- [Brain-derived neurotrophic factor (BDNF) signaling]: molAOP Builder mapping: high confidence, causative connection; assessment relationship=causative, basis=known, specificity=specific, coverage=keysteps; approved 2026-08-10T12:00:44.769587
- [Post-COVID neuroinflammation]: molAOP Builder mapping: high confidence, responsive connection; assessment relationship=None, basis=None, specificity=None, coverage=None; approved 2026-02-11T11:29:39
- [Calcium regulation in cardiac cells]: molAOP Builder mapping: medium confidence, causative connection; assessment relationship=causative, basis=possible, specificity=includes, coverage=keysteps; approved 2026-08-11T11:43:58.490916
References:
- Martens M et al. (2022) Providing Adverse Outcome Pathways from the AOP-Wiki in a Semantic Web Format to Increase Usability and Accessibility of the Content Appl In Vitro Toxicol. PMID 35388368
- Martens M et al. (2018) Introducing WikiPathways as a Data-Source to Support Adverse Outcome Pathways for Regulatory Risk Assessment of Chemicals and Nanomaterials Front Genet. PMID 30622555